PAWR: innate immunity interactions
Curated in InnateDB. Organism: Homo sapiens.

- AKT1 interacts with PAWR (physical association). coimmunoprecipitation, epithelial cell, prostate adenocarcinoma cell, PMID 16209943
- Complex of 3 interactors (physical association). anti bait coimmunoprecipitation, PMID 11755531
- Complex of 5 interactors (physical association). anti bait coimmunoprecipitation, lymphocyte, PMID 15993755
- PAWR interacts with PRKCZ (physical association). coimmunoprecipitation, epithelial cell, prostate adenocarcinoma cell, PMID 16209943; affinity chromatography technology, PMID 8797824; affinity chromatography technology, PMID 11755531